Organism: Nostoc punctiforme (strain ATCC 29133 / PCC 73102)

Member: GTP 3',8-cyclase, gene moaA (Npun_F1719), UniProt B2J1M7, EC 4.1.99.22
  GTP + AH2 + S-adenosyl-L-methionine = (8S)-3',8-cyclo-7,8-dihydroguanosine 5'-triphosphate + 5'-deoxyadenosine + L-methionine + A + H(+) [RHEA:49576]
  Cofactors: [4Fe-4S] cluster
  Function: Catalyzes the cyclization of GTP to (8S)-3',8-cyclo-7,8-dihydroguanosine 5'-triphosphate.
  Evidence for the pathway: by sequence model

Pathway: molybdopterin biosynthesis (cofactor biosynthesis) in Nostoc punctiforme (strain ATCC 29133 / PCC 73102).
